Uvaretin
KEGG compound C09978

## Properties
Formula: C23H22O5
Exact mass: 378.1467
Mol weight: 378.42

## Classification
Lipids > PK  Polyketides > PK12 Flavonoids > PK1212 Chalcones and dihydrochalcones
Phytochemical compounds > Flavonoids > Flavonoids > Dihydrochalcones

## Cross-references
CAS: 58449-06-2
PubChem: 12164
LIPIDMAPS: LMPK12120469
KNApSAcK: C00001012
NIKKAJI: J10.305E
